Enzyme: scytalidopepsin A
EC 3.4.23.31
Class: Hydrolases > Acting on peptide bonds (peptidases) > Aspartic endopeptidases
Also called: Scytalidium aspartic proteinase A; Scytalidium lignicolum aspartic proteinase; Scytalidium lignicolum aspartic proteinase A-2; Scytalidium lignicolum aspartic proteinase A-I; Scytalidium lignicolum aspartic proteinase C; Scytalidium lignicolum carboxyl proteinase; Scytalidium lignicolum acid proteinase

[Reaction]
- Hydrolysis of proteins with specificity similar to that of pepsin A, but also cleaves Cys(SO3H)7!Gly and Leu17!Val in the B chain of insulin

[Comment]
- Isolated from the imperfect fungus Scytalidium lignicolum. Not inhibited by pepstatin-Ac, methyl 2-diazoacetamidohexanoate or 1,2-epoxy-3-(p-nitrophenyl)propane. A related enzyme from the same organism, proteinase C, is also insensitive to these inhibitors and has Mr = 406,000 [3]

[History]
- EC 3.4.23.31 created 1992

[References]
- Oda et al. Purification and some enzymatic properties of acid protease A and B of Scytalidium lignicolum ATCC 24568. Agric Biol Chem 38:2435-2444 (1974)
- Oda et al. Action of Scytalidium lignicolum acid proteases on insulin B-chain. Agric Biol Chem 40:1221-1225 (1976)
- Oda et al. Purification and characterization of acid proteinase C of Scytalidium lignicolum ATCC 24568. Agric Biol Chem 50:651-658 (1986)
